Equation: O-phospho-L-serine + thiosulfate = S-sulfo-L-cysteine + phosphate
Left side:
- O-phospho-L-serine [O-phosphonato-L-serine(2−)]: CHEBI:57524; formula C3H6NO6P, charge -2; SMILES [NH3+][C@@H](COP(=O)([O-])[O-])C(=O)[O-]
- thiosulfate [trioxidosulfanidosulfate(1−)]: CHEBI:33542; formula HO3S2, charge -1; SMILES O=S(=O)([O-])S
Right side:
- S-sulfo-L-cysteine [S-sulfo-L-cysteinate(1−)]: CHEBI:62225; formula C3H6NO5S2, charge -1; SMILES [NH3+][C@@H](CSS(=O)(=O)[O-])C(=O)[O-]
- phosphate [hydrogenphosphate]: CHEBI:43474; formula HO4P, charge -2; SMILES O=P([O-])([O-])O
Reaction SMILES (left to right): [NH3+][C@@H](COP(=O)([O-])[O-])C(=O)[O-].[H]SS(=O)(=O)[O-]>>[NH3+][C@@H](CSS(=O)(=O)[O-])C(=O)[O-].O=P([O-])([O-])O
Status: approved, chemically balanced.

Enzymes curated in Swiss-Prot (1 proteins, 1 organisms):
- Mycobacterium tuberculosis (strain ATCC 25618 / H37Rv): cysK2 (Q79FV4; physiological direction left-to-right; experimental; PMID:25022854)

Literature: PMID:25022854

Enzyme classification: EC 2.8.5.1, S-sulfo-L-cysteine synthase (3-phospho-L-serine-dependent)
Cross-references: MetaCyc RXN-18665; KEGG R12092
Rhea entry RHEA:52420.
